fatty acid salvage in an organism that the file does not name
Subsystem of OptFlux repository model iCyc792, a genome-scale metabolic model of an organism that the file does not name. It holds 1 reaction and 13 genes.
The model file names no subsystems; reactions are grouped by the subsystem or pathway that their identifiers have in BiGG, VMH, KEGG or MetaCyc, so a group may be only a fragment of its pathway.

reaction | equation | compartment | EC | gene rule | PMID
fatty-acid--CoA ligase (decanoate), peroxisomal | H+ + ATP + CoA + Decanoate → PPi + AMP + Decanoyl-CoA | cytosol | 6.2.1.3 | PCC7424_0439 or PCC7424_0824 or PCC7424_2736 or PCC7424_4985 or PCC7424_5750 or PCC7424_5751 or PCC7424_5752 or PCC7424_5753 or PCC7424_5756 or PCC7424_5757 or PCC7424_5870 or PCC7424_5871 or PCC7424_5872 | -

Genes: PCC7424_0439, PCC7424_0824, PCC7424_2736, PCC7424_4985, PCC7424_5750, PCC7424_5751, PCC7424_5752, PCC7424_5753, PCC7424_5756, PCC7424_5757, PCC7424_5870, PCC7424_5871, PCC7424_5872